acetone (Homo sapiens): relations recorded in Recon X
These relations were computed from reaction records, so a cited paper may support only one of the underlying steps.

acetone is produced from acetoacetate.
acetone is used to produce hydroxyacetone [PMID 1537826, 8853285, 16037240].